MNXR116596: archaetidylserine decarboxylase

Reaction: CO2 (MNXM13) + archaetidylethanolamine (MNXM16146) = H(+) (MNXM1) + archaetidylserine (MNXM5625)
Mass and charge balanced.
Compounds:
- CO2 (MNXM13; chebi:16526), CO2, charge 0, SMILES O=C=O
- archaetidylethanolamine (MNXM16146; chebi:134176), C45H78NO6P, charge 0, SMILES CC(C)=CCC/C(C)=C/CC/C(C)=C/CC/C(C)=C/COC[C@@H](COP(=O)([O-])OCC[NH3+])OC/C=C(\C)CC/C=C(\C)CC/C=C(\C)CCC=C(C)C
- H(+) (MNXM1; mnx:PROTON), H, charge 1, SMILES [H+]
- archaetidylserine (MNXM5625; chebi:71517), C46H77NO8P, charge -1, SMILES CC(C)=CCC/C(C)=C/CC/C(C)=C/CC/C(C)=C/COC[C@@H](COP(=O)([O-])OC[C@H]([NH3+])C(=O)[O-])OC/C=C(\C)CC/C=C(\C)CC/C=C(\C)CCC=C(C)C

The same reaction in each source database:
- MetaCyc RXN-10935 (archaetidylserine decarboxylase): H+ + 2,3-bis-O-geranylgeranyl-sn-glycero-1-phosphoserine => 2,3-bis-O-geranylgeranyl-sn-glycero-1-phosphoethanolamine + CO2
- Rhea 51488: archaetidylserine + H(+) = archaetidylethanolamine + CO2
- ModelSEED rxn21234 (archaetidylserine decarboxylase; RXN-10935.c): H+ + archaetidylserine = CO2 + archaetidylethanolamine
